Adamtsl5 (MGI:MGI:1913798)
GO-CAM causal activity model. Organism: Mus musculus.

Annotated activities:
- Adamtsl5 has microfibril binding [GO_REF:0000008]
Other statements:
- Adamtsl5 (located in extracellular matrix (part of rib cartilage)) [PMID 23010571]
- Adamtsl5 (located in extracellular matrix) [GO_REF:0000008]
- Adamtsl5 (located in extracellular region) [GO_REF:0000008]